Organism: Bacillus cereus (strain AH820)

Sub-pathway: malonyl-CoA from acetyl-CoA
Step 1 of 1: Acetyl-coenzyme A carboxylase carboxyl transferase subunit alpha, gene accA (BCAH820_4715), UniProt B7JRX3, EC 2.1.3.15
  N(6)-carboxybiotinyl-L-lysyl-[protein] + acetyl-CoA = N(6)-biotinyl-L-lysyl-[protein] + malonyl-CoA [RHEA:54728]
  Location: Cytoplasm
  Evidence for the pathway: by sequence model
Step 1 of 1: Acetyl-coenzyme A carboxylase carboxyl transferase subunit beta, gene accD (BCAH820_4716), UniProt B7JRX4, EC 2.1.3.15
  N(6)-carboxybiotinyl-L-lysyl-[protein] + acetyl-CoA = N(6)-biotinyl-L-lysyl-[protein] + malonyl-CoA [RHEA:54728]
  Cofactors: Zn(2+)
  Location: Cytoplasm
  Function: Component of the acetyl coenzyme A carboxylase (ACC) complex. Biotin carboxylase (BC) catalyzes the carboxylation of biotin on its carrier protein (BCCP) and then the CO(2) group is transferred by the transcarboxylase to acetyl-CoA to form malonyl-CoA.
  Evidence for the pathway: by sequence model

Pathway: malonyl-CoA biosynthesis (lipid metabolism) in Bacillus cereus (strain AH820).
